NFYA (nuclear transcription factor Y subunit alpha)
Homo sapiens, CollecTRI2

Regulator class: DNA-binding transcription factor
Content: signed links from curated resources and from text mining of abstracts (ExTRI2); counts in brackets are statements of an increase or a decrease

Activated targets (90):
- ABCB1 (ATP binding cassette subfamily B member 1): ExTRI2, TRRUST, TFactS, DoRothEA_A (3 up, 1 down); PMID 18234965, 22154511, 7961962, 9187262, 31911389, 25473899, 30589568, 16223781
- ACTB (actin beta): TFactS, NTNU Curated, DoRothEA_A; PMID 1762920
- ADIPOQ (adiponectin, C1Q and collagen domain containing): ExTRI2, NTNU Curated (3 up, 1 down); PMID 16954217, 26020766
- AKR1C1 (aldo-keto reductase family 1 member C1): ExTRI2; PMID 20338228
- ALDH1A1 (aldehyde dehydrogenase 1 family member A1): ExTRI2 (2 up, 0 down); PMID 22701763
- AMELX (amelogenin X-linked): TFactS, NTNU Curated (2 up, 0 down); PMID 16595692
- APOA1 (apolipoprotein A1): ExTRI2 (2 up, 0 down); PMID 12392713, 9070236
- ASF1A (anti-silencing function 1A histone chaperone): ExTRI2; PMID 17328667
- ASF1B (anti-silencing function 1B histone chaperone): ExTRI2, NTNU Curated (2 up, 0 down); PMID 17328667
- AURKA (aurora kinase A): NTNU Curated; PMID 17098936
- BMAL1 (basic helix-loop-helix ARNT like 1): ExTRI2, NTNU Curated; PMID 24030830
- CBS (cystathionine beta-synthase): ExTRI2, TRRUST, SIGNOR (3 up, 0 down); PMID 12427542
- CCNA2 (cyclin A2): ExTRI2 (2 up, 1 down); PMID 12857858, 15144579, 17355186
- CCNB2 (cyclin B2): ExTRI2, GEREDB, NTNU Curated (2 up, 0 down); PMID 17289878
- CCND1 (cyclin D1): ExTRI2 (2 up, 0 down); PMID 32905496
- CCND2 (cyclin D2): TRRUST; PMID 9339900
- CDC25A (cell division cycle 25A): ExTRI2, TFactS (2 up, 0 down); PMID 16598773
- CDC25C (cell division cycle 25C): NTNU Curated; PMID 12741956
- CDCA8 (cell division cycle associated 8): ExTRI2; PMID 36639822
- CDK1 (cyclin dependent kinase 1): ExTRI2, GEREDB (3 up, 2 down); PMID 10514438, 24477232, 12857858, 10438472
- CDK4 (cyclin dependent kinase 4): ExTRI2 (2 up, 0 down); PMID 32905496
- CDKN1A (cyclin dependent kinase inhibitor 1A): ExTRI2; PMID 30857539
- CDKN1B (cyclin dependent kinase inhibitor 1B): TRRUST; PMID 15064717
- CLDN11 (claudin 11): ExTRI2, Pavlidis2021 (3 up, 0 down); PMID 17226765
- CLDN5 (claudin 5): ExTRI2; PMID 26619802
- COL11A1 (collagen type XI alpha 1 chain): ExTRI2 (2 up, 0 down); PMID 23934190, 30975980
- COL1A2 (collagen type I alpha 2 chain): GEREDB; PMID 7814413
- CYP2A6 (cytochrome P450 family 2 subfamily A member 6): TRRUST; PMID 15247629
- DMRTC2 (DMRT like family C2): ExTRI2; PMID 21060727
- DNAJB1P1 (DNAJB1 pseudogene 1): ExTRI2; PMID 11306579
- E2F1 (E2F transcription factor 1): ExTRI2, TFactS, NTNU Curated (2 up, 0 down); PMID 20952509, 12697671, 10446910, 36428665
- EZH2 (enhancer of zeste 2 polycomb repressive complex 2 subunit): ExTRI2 (4 up, 0 down); PMID 23360797, 27109360, 31675590
- FASN (fatty acid synthase): ExTRI2 (3 up, 0 down); PMID 27840951, 33485268
- FDPS (farnesyl diphosphate synthase): TFactS, NTNU Curated, DoRothEA_A (2 up, 0 down); PMID 7665553, 20450493, 8798690
- FGF4 (fibroblast growth factor 4): ExTRI2, GEREDB (2 up, 0 down); PMID 9322240
- FXR2 (FMR1 autosomal homolog 2): ExTRI2, TRRUST, DoRothEA_A (3 up, 0 down); PMID 16886907
- GADD45A (growth arrest and DNA damage inducible alpha): ExTRI2, TRRUST, NTNU Curated (3 up, 0 down); PMID 11525640, 11420680, 14586402, 11777930
- GCH1 (GTP cyclohydrolase 1): SIGNOR (2 up, 0 down); PMID 15496512
- GFI1B (growth factor independent 1B transcriptional repressor): TRRUST, SIGNOR (2 up, 0 down); PMID 19965638
- GNRHR (gonadotropin releasing hormone receptor): ExTRI2, GEREDB (2 up, 0 down); PMID 15388790
- GPAM (glycerol-3-phosphate acyltransferase, mitochondrial): TFactS, NTNU Curated; PMID 9054427
- HMGCS1 (3-hydroxy-3-methylglutaryl-CoA synthase 1): TFactS; PMID 7665553
- HOXB4 (homeobox B4): ExTRI2, TRRUST (2 up, 0 down); PMID 12791656, 20616221
- HOXD3 (homeobox D3): ExTRI2; PMID 16081537
- HSPA1A (heat shock protein family A (Hsp70) member 1A): Pavlidis2021 (2 up, 0 down); PMID 24041570
- HSPA1B (heat shock protein family A (Hsp70) member 1B): Pavlidis2021 (2 up, 0 down); PMID 24041570
- HSPA4 (heat shock protein family A (Hsp70) member 4): ExTRI2; PMID 11306579
- HSPA5 (heat shock protein family A (Hsp70) member 5): ExTRI2, TRRUST; PMID 22530004
- IL4 (interleukin 4): CytReg; PMID 7930616
- JUNB (JunB proto-oncogene, AP-1 transcription factor subunit): ExTRI2, NTNU Curated (3 up, 0 down); PMID 11602259, 12070012
- LEF1 (lymphoid enhancer binding factor 1): ExTRI2, GEREDB (2 up, 0 down); PMID 16081537
- MCM8 (minichromosome maintenance 8 homologous recombination repair factor): TFactS; PMID 16325355
- MYOG (myogenin): ExTRI2; PMID 12857858
- OCLN (occludin): ExTRI2; PMID 26619802
- OGG1 (8-oxoguanine DNA glycosylase): ExTRI2, TRRUST, SIGNOR (9 up, 0 down); PMID 14688259, 17989114, 25463392, 19265534, 20040097
- PADI3 (peptidyl arginine deiminase 3): ExTRI2; PMID 16671893
- PCYT2 (phosphate cytidylyltransferase 2, ethanolamine): ExTRI2; PMID 26310456
- PHGDH (phosphoglycerate dehydrogenase): SIGNOR (2 up, 0 down); PMID 18378410
- PIWIL1 (piwi like RNA-mediated gene silencing 1): NTNU Curated; PMID 22661915
- PKN3 (protein kinase N3): ExTRI2 (2 up, 0 down); PMID 36723798
- PNRC2 (proline rich nuclear receptor coactivator 2): TFactS; PMID 16181749
- PRB3 (proline rich protein BstNI subfamily 3): ExTRI2; PMID 11707903
- PRMT5 (protein arginine methyltransferase 5): ExTRI2 (2 up, 0 down); PMID 30392062, 31675590
- PURA (purine rich element binding protein A): TFactS; PMID 21062477
- RGS4 (regulator of G protein signaling 4): ExTRI2 (3 up, 0 down); PMID 20630860
- RHOB (ras homolog family member B): ExTRI2; PMID 30589568, 21565167
- S100A4 (S100 calcium binding protein A4): ExTRI2 (2 up, 0 down); PMID 17273560
- SATB1 (SATB homeobox 1): ExTRI2; PMID 29467441
- SDHB (succinate dehydrogenase complex iron sulfur subunit B): GEREDB; PMID 8195189
- SDHC (succinate dehydrogenase complex subunit C): GEREDB; PMID 8195189
- SDHD (succinate dehydrogenase complex subunit D): GEREDB; PMID 8195189
- SI (sucrase-isomaltase): ExTRI2; PMID 12392713
- SLC25A19 (solute carrier family 25 member 19): ExTRI2; PMID 23872534
- SOX18 (SRY-box transcription factor 18): TRRUST, SIGNOR, NTNU Curated (3 up, 0 down); PMID 18496767
- SOX2 (SRY-box transcription factor 2): ExTRI2 (6 up, 0 down); PMID 32954681, 31365524, 25756534
- SOX3 (SRY-box transcription factor 3): TRRUST, NTNU Curated; PMID 15656994, 19799567
- SP3 (Sp3 transcription factor): ExTRI2, TRRUST, TFactS, DoRothEA_A (3 up, 0 down); PMID 16024108
- SREBF1 (sterol regulatory element binding transcription factor 1): ExTRI2, TFactS, NTNU Curated (2 up, 0 down); PMID 15330762, 19716432, 33485268
- ST13 (ST13 Hsp70 interacting protein): ExTRI2; PMID 24549037
- STAR (steroidogenic acute regulatory protein): TFactS, NTNU Curated; PMID 11861536, 11250933
- STK11 (serine/threonine kinase 11): ExTRI2, TRRUST; PMID 22412893
- TARBP2 (TARBP2 subunit of RISC loading complex): ExTRI2; PMID 16343534
- TERC (telomerase RNA component): GEREDB; PMID 16081537
- TFEB (transcription factor EB): ExTRI2; PMID 24549037
- TJP1 (tight junction protein 1): ExTRI2; PMID 26619802
- TM7SF2 (transmembrane 7 superfamily member 2): TFactS; PMID 20138239
- TRAJ60 (T cell receptor alpha joining 60 (pseudogene)): ExTRI2; PMID 7774816
- VEGFA (vascular endothelial growth factor A): ExTRI2 (2 up, 0 down); PMID 27109360
- WDR77 (WD repeat domain 77): ExTRI2; PMID 30392062
- ZNF267 (zinc finger protein 267): ExTRI2, GEREDB (2 up, 0 down); PMID 15814297

Repressed targets (18):
- MIR33A (microRNA 33a): ExTRI2; PMID 27199118
- HLA-DQB2 (major histocompatibility complex, class II, DQ beta 2): ExTRI2; PMID 9442396
- KCNN2 (potassium calcium-activated channel subfamily N member 2): ExTRI2; PMID 35051313
- DDIT3 (DNA damage inducible transcript 3): ExTRI2, TRRUST, DoRothEA_A; PMID 20023394, 31706909
- CCNB1 (cyclin B1): ExTRI2 (0 up, 2 down); PMID 28522800, 12857858
- IGF1 (insulin like growth factor 1): ExTRI2 (0 up, 2 down); PMID 21460853
- TGFBR2 (transforming growth factor beta receptor 2): ExTRI2, NTNU Curated (0 up, 3 down); PMID 22028617, 9694866
- AVP (arginine vasopressin): ExTRI2 (1 up, 3 down); PMID 15342744, 16934871
- NPR1 (natriuretic peptide receptor 1): ExTRI2, GEREDB (1 up, 1 down); PMID 11022037
- PLK1 (polo like kinase 1): ExTRI2, NTNU Curated (0 up, 4 down); PMID 24407240
- OSBPL2 (oxysterol binding protein like 2): ExTRI2 (2 up, 1 down); PMID 30391516
- NOTCH1 (notch receptor 1): ExTRI2, GEREDB (2 up, 1 down); PMID 16081537, 28574502
- CDH1 (cadherin 1): ExTRI2; PMID 34802034
- SREBF2 (sterol regulatory element binding transcription factor 2): ExTRI2, TFactS (1 up, 2 down); PMID 8900111, 27199118
- TNFSF11 (TNF superfamily member 11): ExTRI2, CytReg (1 up, 1 down); PMID 15601870, 19370270
- CHEK2 (checkpoint kinase 2): ExTRI2, GEREDB; PMID 15044452
- IL10 (interleukin 10): CytReg; PMID 16256199
- GLB1 (galactosidase beta 1): ExTRI2; PMID 11707903

Targets with no sign in the literature, given a positive sign by the database's default rules (41):
- ACLY (ATP citrate lyase): NTNU Curated; PMID 10801800
- ADRB2 (adrenoceptor beta 2): ExTRI2; PMID 30184338
- ALDH2 (aldehyde dehydrogenase 2 family member): ExTRI2; PMID 35477569
- APOD (apolipoprotein D): ExTRI2; PMID 20493910
- BCL2 (BCL2 apoptosis regulator): ExTRI2; PMID 25719249
- BGLAP (bone gamma-carboxyglutamate protein): ExTRI2; PMID 11063594
- BRCA1 (BRCA1 DNA repair associated): ExTRI2; PMID 30204945
- BRCA2 (BRCA2 DNA repair associated): ExTRI2; PMID 30204945
- CDKN2A (cyclin dependent kinase inhibitor 2A): ExTRI2, HTRI; PMID 19340300, 36428665
- CGA (glycoprotein hormones, alpha polypeptide): GEREDB; PMID 1352292
- CHAC1 (ChaC glutathione specific gamma-glutamylcyclotransferase 1): ExTRI2; PMID 36428665
- CYC1 (cytochrome c1): GEREDB; PMID 9894911, 2676721
- FAS (Fas cell surface death receptor): TRRUST; PMID 9261184
- FDFT1 (farnesyl-diphosphate farnesyltransferase 1): GEREDB; PMID 10209263
- FMR1 (fragile X messenger ribonucleoprotein 1): HTRI; PMID 16886907
- FSHB (follicle stimulating hormone subunit beta): NTNU Curated; PMID 12730328
- HBB (hemoglobin subunit beta): TRRUST; PMID 15833715
- HBG1 (hemoglobin subunit gamma 1): ExTRI2; PMID 19401563
- HLA-E (major histocompatibility complex, class I, E): NTNU Curated; PMID 16730065, 8051086, 10779326
- HOXB7 (homeobox B7): TRRUST; PMID 12697323
- IGFBP1 (insulin like growth factor binding protein 1): HTRI; PMID 10687862
- LDLR (low density lipoprotein receptor): NTNU Curated; PMID 7665553
- LIN28B (lin-28 RNA binding posttranscriptional regulator B): ExTRI2; PMID 29466730
- LPIN1 (lipin 1): TRRUST; PMID 19553673
- LPL (lipoprotein lipase): TFactS
- MAP2K3 (mitogen-activated protein kinase kinase 3): NTNU Curated; PMID 20223820
- MSX1 (msh homeobox 1): ExTRI2; PMID 36428665
- PCK1 (phosphoenolpyruvate carboxykinase 1): ExTRI2; PMID 36092708
- PDYN (prodynorphin): ExTRI2; PMID 25177835
- PPARA (peroxisome proliferator activated receptor alpha): ExTRI2; PMID 25980933
- SCD (stearoyl-CoA desaturase): NTNU Curated; PMID 10400691, 18481202
- SCD5 (stearoyl-CoA desaturase 5): NTNU Curated; PMID 10400691
- SLC13A4 (solute carrier family 13 member 4): NTNU Curated; PMID 23485456
- SQLE (squalene epoxidase): NTNU Curated; PMID 12083769
- TGFBR1 (transforming growth factor beta receptor 1): ExTRI2; PMID 9581873
- TOP2A (DNA topoisomerase II alpha): ExTRI2; PMID 21382456, 27014808
- TRPM2 (transient receptor potential cation channel subfamily M member 2): ExTRI2; PMID 36428665
- TST (thiosulfate sulfurtransferase): ExTRI2; PMID 29466730
- UQCRQ (ubiquinol-cytochrome c reductase complex III subunit VII): GEREDB; PMID 8596431
- VLDLR (very low density lipoprotein receptor): ExTRI2; PMID 10064725
- WNT3 (Wnt family member 3): ExTRI2; PMID 15754041
